ARO2 (SGD:S000003116)
GO-CAM causal activity model. Organism: Saccharomyces cerevisiae S288C.

Annotated activities:
- ARO2 has chorismate synthase activity [PMID 8971708]
- ARO2 acts in aromatic amino acid biosynthetic process [PMID 8971708]
- ARO2 has riboflavin reductase (NADPH) activity [PMID 8971708]
Other statements:
- ARO2 (located in cytoplasm) [PMID 19793921]